Regulon: glmS regulon
Species: Clostridium acetobutylicum ATCC 824
Database: RegPrecise 3
Biological process: Amino sugar metabolism
Effector: Glucosamine-6-phosphate
Regulator family: RF00234
Regulog: glmS - Clostridiaceae
Regulator type: RNA regulatory element
Size: 1 genes in 1 operons
Method: comparative genomics reconstruction; positions are relative to the first gene's start codon

Regulated operons:
- glmS. Element: TTATAGTTAAAGCGC... at -249 (score 123.8). Genes: glmS (CAC0158): Glucosamine--fructose-6-phosphate aminotransferase [isomerizing] (EC 2.6.1.16).
